A biochemical reaction

## Equation
1,2-Diacyl-sn-glycerol 3-diphosphate + H2O <=> Phosphatidate + Orthophosphate

## Compounds
H2O (C00001, H2O)
Orthophosphate (C00009, H3PO4)
Phosphatidate (C00416, C5H7O8PR2)
1,2-Diacyl-sn-glycerol 3-diphosphate (C19776, C5H8O11P2R2)

## Substrate-product pairs
Phosphatidate / 1,2-Diacyl-sn-glycerol 3-diphosphate (RC00002)

The reaction described above: 1,2-diacyl-sn-glycerol-3-diphosphate phosphohydrolase
KEGG reaction R09644

## Enzymes
diacylglycerol diphosphate phosphatase (EC 3.6.1.75)

## Comment
subsequently R02239

## Cross-references
RHEA: 27452
